Reaction: acetyl-CoA (MNXM1104266) + an [alpha-tubuline]-L-lysine (MNXM1562694) = an [alpha-tubulin]-N6-acetyl-L-lysine (MNXM1562695) + H(+) (MNXM1) + CoA (MNXM727276)
Mass and charge balanced.

The same reaction in each source database:
- MetaCyc: acetyl-CoA + an [alpha-tubuline]-L-lysine => an [alpha-tubulin]-N6-acetyl-L-lysine + coenzyme A + H+

Names: alpha-tubulin N-acetyltransferase
EC numbers: 2.3.1.108 (alpha-tubulin N-acetyltransferase)
Source identifiers: MetaCyc TUBULIN-N-ACETYLTRANSFERASE-RXN
MetaNetX MNXR197244
